Cardiac Neural Crest Cells in Heart Development and Congenital Heart Defects
The Cardiac Neural Crest Cells in Heart Development and Congenital Heart Defects. Shannon Erhardt, et al. J Cardiovasc Dev Dis. 2021 Aug;8(8):89. PMC8397082, F1

The disruption of various genes and signaling pathways, indicated to be important for proper cardiac neural crest (NC) contribution, results in numerous congenital heart defect (CHD) phenotypes. Such phenotypes include ventricular septal defect (VSD), various vascular defects including misalignment of the aorta and pulmonary trunks and aortic artery abnormalities, and outflow tract (OFT) alterations, such as OFT constriction and improper septation. Loss of Tbx1 in mice has been shown to alter the environment of migrating neural crest cells (NCCs), producing great vessel abnormalities and aortic arch interruption, while also presenting with VSD in patients. CHD7 mutations within NCCs can produce septum defects such as VSD, and vascular alterations such as double outlet right ventricle (DORV) and interrupted aortic arch, along with inhibiting NC contributions to the OFT. In NCCs, disrupted Notch2 results in a narrowed OFT and OFT arteries, while mutations of all Notch-target genes (Notch1, Notch2, Notch3, Notch4) have been shown to result in VSD, along with vascular abnormalities such as pulmonic stenosis and aortic arch patterning defects. The deletion of a known bone morphogenetic protein (Bmp) inhibitor, Ctdnep1, produced premature and asymmetric OFT septation, pulmonary closure, premature NCC compaction, and embryonic death, while the loss of the Bmp receptor Bmpr1a, resulted in shortened OFTs leading to persistent truncus arteriosus (PTA), along with occasional aortic arch abnormalities. It was also found that the deletion of Smad4, located downstream of the Bmp network, also resulted in shortened OFTs, along with some hearts presenting with no OFT septation, resulting in PTA. The ablation of Yap and Taz, key components of the Hippo signaling pathway, in NCCs have been shown to disrupt smooth muscle expression and differentiation of the OFT. Deletions of BAF155 and BAF170 in NCCs have resulted in impaired NCC contribution for OFT development, while a loss of ARID1A, a BAF (Brg1/Brm-associated factors) subunit, has shown improper NC contribution for OFT development with producing conotruncal septation defects. The disruption of Pitx2 and Pitx2 upstream regulators suggests a negative impact on cardiac NC abilities for proper vasculature development. Hand2 deletions in NCCs present with a large variety of altered cardiac morphology, such as impaired OFT development, DORV, and VSD. Lack of OFT septation is also seen with the deletion of TGIF1 in NCCs. Deletion of Foxc1/2 in mice presents with lacking or shortened OFTs, along with improper OFT septation and PTA. Ao, aorta; Pv, pulmonary vessel; LV, left ventricle; RV, right ventricle; OFT, outflow tract. Created with Biorender.com (accessed on 28 July 2021).

Candidate Homo sapiens genes, from OCR of the figure and alias matching: CHD7, TBX1, HAND2, FOXE1, PITX2, SMAD4, CTDNEP1, TGIF1, FOXC1, FOXC2, BMPR1A
Candidate Mus musculus genes, from OCR of the figure and alias matching: Chd7, Tbx1, Hand2, ao, Notch1, Notch2, Notch3, Notch4, baf, Foxe1, Pitx2, Smad4, Ctdnep1, Tgif1, Foxc1, Foxc2
